Hippo cell signaling pathwayWhen activated, the Hippo pathway phosphorylates the coactivators YAP/TAZ, preventing their entry into the nucleus and limiting their ability to control cells
Translational drugs targeting cancer stem cells in triple-negative breast cancer. Felipe P. de Oliveira, et al. Mol Ther Oncol. 2025 Sep 18;33(3). PMC12269295, F5

Hippo cell signaling pathwayWhen activated, the Hippo pathway phosphorylates the coactivators YAP/TAZ, preventing their entry into the nucleus and limiting their ability to control cells. When inactive, YAP/TAZ translocate to the nucleus and activate genes that promote growth, survival, and tissue regeneration

Possible Homo sapiens genes, matched automatically to the figure's text: MST1, LATS2, LATS1, MOB1B, MOB1A
